# AT3G23510, cyclopropane-fatty-acyl-phospholipid synthase (Arabidopsis thaliana)

Lipid-related gene in the LIPID MAPS Proteome Database (LMP010059). Gene ID 821931. UniProt Q8GZ28.

Synonyms: AT3G23500
GO function: oxidoreductase activity (IEA)
GO process: lipid biosynthetic process (IEA)
Domains: Amine oxidase; Mycolic_cyclopropane_synthase; S-adenosyl-L-methionine-dependent methyltransferase